# photosystem II cytochrome c550
KEGG ortholog K02720
Symbol: psbV

## Pathways
- Photosynthesis (map00195)
- Metabolic pathways (map01100)

## Functional classification
- KEGG Orthology (KO) > Brite Hierarchies > Protein families: metabolism > Photosynthesis proteins
- Photosynthesis proteins > Photosystem and electron transport system > Photosystem II (P680 chlorophyll a) [OT] > Other subunits in cyanobacteria

## Genes in model organisms
- Synechocystis sp. PCC 6803: psbV
